Target family: CD33-related SIGLECs
Class: protein

Members:
CD33: CD33 (CD33 molecule)
sialic acid binding Ig like lectin 6: SIGLEC6 (sialic acid binding Ig like lectin 6)
sialic acid binding Ig like lectin 8: SIGLEC8 (sialic acid binding Ig like lectin 8)
sialic acid binding Ig like lectin 10: SIGLEC10 (sialic acid binding Ig like lectin 10)